CYP27C1: pathway-derived functional interactions
Reactome functional interaction network. Organism: Homo sapiens.

CYP27C1 is acted on by [catalysis] FDX1.